Organism: Mus musculus
EC: 1.14.11.7
Specific function: Prolyl 3-hydroxylase that catalyzes the post-translational formation of 3-hydroxyproline on collagens (PubMed:24368846, PubMed:25645914). Contributes to proline 3-hydroxylation of collagen COL4A1 and COL1A1 in tendons, the eye sclera and in the eye lens capsule (PubMed:25645914). Has high activity with the type IV collagen COL4A1, and lower activity with COL1A1. Catalyzes hydroxylation of the first Pro in Gly-Pro-Hyp sequences where Hyp is 4-hydroxyproline. Has no activity on substrates that have proline instead of 4-hydroxyproline in the third position (By similarity).
Domains: 2OG-FeII_Oxy_3 (PF13640)

Reactions
L-proline-[procollagen] + Oxoglutaric acid + Oxygen = trans-3-hydroxy-L-proline-[procollagen] + Succinic acid + CO(2) (experimental data)

Associated metabolites
3-Hydroxyproline; Prolyl

Gene Ontology
Biological process: negative regulation of cell proliferation; collagen metabolic process; peptidyl-proline hydroxylation
Cellular component: basement membrane; sarcoplasmic reticulum; cytosol; nucleoplasm; intracellular membrane-bounded organelle; endoplasmic reticulum; Golgi apparatus
Molecular function: L-ascorbic acid binding; iron ion binding; procollagen-proline 3-dioxygenase activity

References
PMID 16141072, PMID 15063763, PMID 21183079, PMID 18487197, PMID 24368846, PMID 25645914

Protein: Prolyl 3-hydroxylase 2 (gene P3H2, UniProt Q8CG71, HMDBP12302); also called Leprecan-like protein 1